Organism: Bacillus subtilis 168
Source: SubtiWiki

Activated targets (7):
Operon sunA-sunT-bdbA-sunS-bdbB
  - sunA (BSU_21480), sublancin 168 antimicrobial precursor peptide
  - sunT (BSU_21470), sublancin 168 lantibiotic ABC transporter
  - bdbA (BSU_21460), thiol-disulfide oxidoreductase
  - sunS (BSU_21450), sublancin S-glycosyltransferase
  - bdbB (BSU_21440), thiol-disulfide oxidoreductase
Operon slrR-pnbA
  - slrR (BSU_34380), transcriptional regulator (Xre family), SlrA antagonist
  - pnbA (BSU_34390), para-nitrobenzyl esterase

Repressed targets (16):
- yflA (BSU_07750), unknown
Operon srfAA-srfAB-comS-srfAC-srfAD
  - srfAA (BSU_03480), surfactin synthetase / competence
  - srfAB (BSU_03490), surfactin synthetase / competence
  - comS (BSU_03500), antiadaptor protein (anti-MecA)
  - srfAC (BSU_03510), surfactin synthetase / competence
  - srfAD (BSU_03520), surfactin synthetase / competence
- cwlS (BSU_19410), D,L-endopeptidase, peptidoglycan hydrolase
Operon ctaB-ctaC-ctaD-ctaE-ctaF-ctaG
  - ctaB (BSU_14880), heme O synthase (major enzyme)
  - ctaC (BSU_14890), cytochrome-c oxidase (subunit II)
  - ctaD (BSU_14900), cytochrome-c oxidase (subunit I)
  - ctaE (BSU_14910), cytochrome-c oxidase (subunit III)
  - ctaF (BSU_14920), cytochrome-c oxidase (subunit IV)
  - ctaG (BSU_14930), unknown
- ycdA (BSU_02780), lipoprotein
- ywoF (BSU_36460), unknown
- ylaE (BSU_14750), unknown

Regulon: abh regulon
transcriptional regulator
Function: regulation of gene expression during the transition from growth to stationary phase
Locus: BSU_14480
References: PMID 20817675
